Peptidyl-diphthamide biosynthesis in Methanosarcina mazei (strain ATCC BAA-159 / DSM 3647 / Goe1 / Go1 / JCM 11833 / OCM 88) (Methanosarcina frisia)

Class: Protein modification

Member: Diphthine synthase, gene dphB (MM_2355), UniProt Q8PUH9, EC 2.1.1.98
  2-[(3S)-amino-3-carboxypropyl]-L-histidyl-[translation elongation factor 2] + 3 S-adenosyl-L-methionine = diphthine-[translation elongation factor 2] + 3 S-adenosyl-L-homocysteine + 3 H(+) [RHEA:36415]
  Function: S-adenosyl-L-methionine-dependent methyltransferase that catalyzes the trimethylation of the amino group of the modified target histidine residue in translation elongation factor 2 (EF-2), to form an intermediate called diphthine. The three successive methylation reactions represent the second step of diphthamide biosynthesis.
  Evidence for the pathway: by sequence model
